MNXR199764: reaction in the MetaNetX namespace

Reaction: malonyl-CoA (MNXM1106093) + a holo ACP domain within [AprA PKS] (MNXM1562710) = malonyl-[ACP domain within AprA PKS] (MNXM1562969) + CoA (MNXM727276)
Mass and charge balanced.
Compounds:
- malonyl-CoA (MNXM1106093; chebi:57384), C24H33N7O19P3S, charge -5, SMILES CC(C)(COP(=O)([O-])OP(=O)([O-])OC[C@H]1O[C@@H](N2C=NC3=C2N=CN=C3N)[C@H](O)[C@@H]1OP(=O)([O-])[O-])[C@@H](O)C(=O)NCCC(=O)NCCSC(=O)CC(=O)[O-]
- a holo ACP domain within [AprA PKS] (MNXM1562710; metacycM:AprA-ACP-Domain), C14H25N3O8PS*2, charge -1, SMILES [*]N[C@@H](COP(=O)([O-])OCC(C)(C)[C@@H](O)C(=O)NCCC(=O)NCCS)C([*])=O
- malonyl-[ACP domain within AprA PKS] (MNXM1562969; metacycM:Malonyl-AprA), C17H26N3O11PS*2, charge -2, SMILES [*]N[C@@H](COP(=O)([O-])OCC(C)(C)[C@@H](O)C(=O)NCCC(=O)NCCSC(=O)CC(=O)[O-])C([*])=O
- CoA (MNXM727276; chebi:57287), C21H32N7O16P3S, charge -4, SMILES CC(C)(COP(=O)([O-])OP(=O)([O-])OC[C@H]1O[C@@H](N2C=NC3=C2N=CN=C3N)[C@H](O)[C@@H]1OP(=O)([O-])[O-])[C@@H](O)C(=O)NCCC(=O)NCCS

The same reaction in each source database:
- MetaCyc RXN-23072: a holo ACP domain within [AprA PKS] + malonyl-CoA => malonyl-[ACP domain within AprA PKS] + coenzyme A
